pathway: Biosynthesis of type II polyketide products

ModelSEED model template for human. Each reaction is followed by the functional roles that bring it into a model.

Tetrangomycin <=> H2O + Tetrangulol (rxn04485; gapfilling)
Urdamycinone B + dTDP-beta-L-rhodinose <=> H+ + dTDP + 100-1 (rxn04494; gapfilling)
dTDP-D-olivose + 100-1 <=> H+ + dTDP + Urdamycin B (rxn14030; conditional)
dTDP-D-olivose + 104-2 + dTDP-beta-L-rhodinose <=> 2 H+ + 2 dTDP + 124-1 (rxn15634; gapfilling)
100-2 + dTDP-beta-L-rhodinose <=> H+ + dTDP + Urdamycin G (rxn04502; gapfilling)
dTDP-D-olivose + Urdamycin G <=> H+ + dTDP + Urdamycin A (rxn14253; conditional)
epsilon-Rhodomycinone + dTDP-beta-L-daunosamine <=> H+ + dTDP + Rhodomycin D (rxn04516; conditional)
Urdamycinone F <=> H2O + Aquayamycin (rxn04500; gapfilling)
Aquayamycin + dTDP-beta-L-rhodinose <=> H+ + dTDP + 100-2 (rxn04501; gapfilling)
S-Adenosyl-L-methionine + Aklanonic acid <=> S-Adenosyl-homocysteine + Aklanonic acid methyl ester (rxn04512; conditional)
Aklanonic acid methyl ester <=> Aklaviketone (rxn04513; conditional)
H+ + D 788-1 <=> CO2 + 13-Deoxycarminomycin (rxn04518; gapfilling)
dTDP-D-olivose + Urdamycinone F + 2 dTDP-beta-L-rhodinose <=> 3 H+ + 3 dTDP + Urdamycin F (rxn15635; gapfilling)
NADPH + O2 + H+ + Feudomycin A => H2O + NADP + (13S)-13-Dihydrodaunorubicin (rxn15636; gapfilling)
7,9,12-Octaketide intermediate 3 => H2O + Octaketide bicyclic intermediate (rxn16154; gapfilling)
NADPH + H+ + Octaketide bicyclic intermediate <=> NADP + (S)-Chiral alcohol (rxn16155; gapfilling)
(S)-Hemiketal => (S)-Chiral alcohol (rxn16156; gapfilling)
(S)-Hemiketal => H2O + (S)-DNPA (rxn16157; gapfilling)
O2 + FMNH2 + 5-Deoxodihydrokalafungin => H2O + FMN + 2 H+ + Dihydrokalafungin (rxn16163; gapfilling)
NADH + H+ + Dihydrokalafungin => NAD + Dihydrokalafungin dihydroquinone form (rxn16161; gapfilling)
O2 + FMNH2 + Dihydrokalafungin dihydroquinone form => H2O + FMN + DHK-OH (rxn16162; gapfilling)
7,9,12-Decaketide intermediate 3 <=> 12-Deoxynogalonic acid (rxn16166; gapfilling)
O2 + H+ + 12-Deoxynogalonic acid => H2O + Nogalonic acid (rxn16168; gapfilling)
S-Adenosyl-L-methionine + Nogalonic acid <=> S-Adenosyl-homocysteine + NAME (rxn07140; conditional)
NAME <=> Auraviketone (rxn07141; conditional)
7,9,12-Decaketide intermediate 6 <=> 12-Deoxyaklanonic acid (rxn16167; gapfilling)
epsilon-Rhodomycinone => epsilon-Rhodomycin T (rxn16177; gapfilling)
H2O + epsilon-Rhodomycin T <=> H+ + Methanol + 15-Demethoxy-epsilon-rhodomycin (rxn16178; gapfilling)
O2 + 2 GSH + H+ + 15-Demethoxy-epsilon-rhodomycin => H2O + CO2 + Oxidized glutathione + beta-Rhodomycin (rxn16179; gapfilling)
7,9,12-Decaketide intermediate 3 <=> UWM6 (rxn16181; gapfilling)
4 H+ + Rabelomycin => UWM6 (rxn16182; gapfilling)
11-Deoxylandomycinone => Rabelomycin (rxn16187; gapfilling)
11-Deoxylandomycinone => Landomycin H (rxn16188; gapfilling)
Landomycin H => 8-D-Olivosyl-landomycin (rxn16198; gapfilling)
8-D-Olivosyl-landomycin => Landomycin D (rxn16189; gapfilling)
Landomycin D => Landomycin E (rxn16190; gapfilling)
7,12-Decaketide intermediate 1 <=> Decaketide tricyclic intermediate (rxn16191; gapfilling)
9,14-Decaketide intermediate 1 => H+ + Tetracenomycin F2 + ACP (rxn16196; gapfilling)
Tetracenomycin F2 <=> H2O + Tetracenomycin F1 (rxn04531; gapfilling)
8-Demethyltetracenomycin C => Elloramycin A (rxn16197; gapfilling)
NADPH + H+ + Octaketide bicyclic intermediate <=> NADP + (R)-Chiral alcohol (rxn16158; gapfilling)
(R)-Hemiketal => (R)-Chiral alcohol (rxn16159; gapfilling)
(R)-Hemiketal <=> H2O + (R)-DNPA (rxn16160; gapfilling)
NAME <=> Nogalaviketone (rxn16169; gapfilling)
NADPH + H+ + Nogalaviketone <=> NADP + Nogalavinone (rxn16170; gapfilling)
Nogalavinone => 1-OH-Nogalamycinone (rxn16171; gapfilling)
UWM6 => H2O + 2,3-Dehydro-UWM6 (rxn16183; gapfilling)
2,3-Dehydro-UWM6 => 4 H+ + Dehydrorabelomycin (rxn16184; gapfilling)
L-Isoleucine + 2,3-Dehydro-UWM6 => H2O + CO2 + Jadomycin A (rxn16185; gapfilling)
dTDP-D-olivose + UWM6 => H+ + dTDP + C1'-C9-Glycosylated UWM6 (rxn16186; gapfilling)